Automatic matches of the figure's words to Homo sapiens gene names (unchecked): APRT, ADSL, GMPR, GMPS

Caption: Metabolites and enzymes of the de novo pathway in black, and the salvage pathway in blue. R5P, ribose 5 -phosphate; PRPP, phosphoribosylpyrophosphate. The arrows from PRPP to IMP represent sequential enzymatic activities of the purinosome complex. IMPDH1 is responsible for the rate-limiting and first committed step in de novo GTP biosynthesis.
Paper: Post-translational regulation of retinal IMPDH1 in vivo to adjust GTP synthesis to illumination conditions. Anna Plana-Bonamaisó, et al. eLife. 2020;9:e56418. PMC7176436, Figure 1
Pathway figure: De novo and salvage pathways of purine synthesis in eukaryotic cells
